Curated chemical-gene interactions, Comparative Toxicogenomics Database
Organism: Canis lupus familiaris

Interactions in context:
- [the compound results in decreased activity of SLC22A6 protein] which results in decreased uptake of Indican (PMID 36243147)

Compound: Lansoprazole (MeSH D064747)
